Organism: Arabidopsis thaliana (Mouse-ear cress)

Sub-pathway: isopentenyl diphosphate from 1-deoxy-D-xylulose 5-phosphate
Step 1 of 6: 1-deoxy-D-xylulose 5-phosphate reductoisomerase, chloroplastic, gene DXR (At5g62790), UniProt Q9XFS9, EC 1.1.1.267
  1-deoxy-D-xylulose 5-phosphate + NADPH + H(+) => 2-C-methyl-D-erythritol 4-phosphate + NADP(+) [RHEA:13717]
  Cofactors: Mn(2+), Mg(2+)
  Location: Plastid, chloroplast stroma
  Evidence for the pathway: curator inference (PMID:16941216)
Step 2 of 6: 2-C-methyl-D-erythritol 4-phosphate cytidylyltransferase, chloroplastic, gene ISPD (At2g02500), UniProt P69834, EC 2.7.7.60
  2-C-methyl-D-erythritol 4-phosphate + CTP + H(+) => 4-CDP-2-C-methyl-D-erythritol + diphosphate [RHEA:13429] PMID:10841550
  Cofactors: Mg(2+), Ni(2+), Mn(2+)
  Location: Plastid, chloroplast stroma
  Function: Enzyme of the plastid non-mevalonate pathway for isoprenoid biosynthesis that catalyzes the formation of 4-diphosphocytidyl-2-C-methyl-D-erythritol from CTP and 2-C-methyl-D-erythritol 4-phosphate (MEP). Is essential for chloroplast development and required for pigments and gibberellins biosynthesis.
  Evidence for the pathway: experimental (PMID:10841550)
Step 3 of 6: 4-diphosphocytidyl-2-C-methyl-D-erythritol kinase, chloroplastic, gene ISPE (At2g26930), UniProt O81014, EC 2.7.1.148
  4-CDP-2-C-methyl-D-erythritol + ATP = 4-CDP-2-C-methyl-D-erythritol 2-phosphate + ADP + H(+) [RHEA:18437]
  Location: Plastid, chloroplast stroma
Step 4 of 6: 2-C-methyl-D-erythritol 2,4-cyclodiphosphate synthase, chloroplastic, gene ISPF (At1g63970), UniProt Q9CAK8, EC 4.6.1.12
  4-CDP-2-C-methyl-D-erythritol 2-phosphate = 2-C-methyl-D-erythritol 2,4-cyclic diphosphate + CMP [RHEA:23864] PMID:16231155
  Cofactors: a divalent metal cation
  Location: Plastid, chloroplast stroma
  Evidence for the pathway: curator inference
Step 5 of 6: 4-hydroxy-3-methylbut-2-en-1-yl diphosphate synthase (ferredoxin), chloroplastic, gene ISPG (At5g60600), UniProt F4K0E8, EC 1.17.7.1
  (2E)-4-hydroxy-3-methylbut-2-enyl diphosphate + 2 oxidized [2Fe-2S]-[ferredoxin] + H2O = 2-C-methyl-D-erythritol 2,4-cyclic diphosphate + 2 reduced [2Fe-2S]-[ferredoxin] + H(+) [RHEA:26119] PMID:15650872
  Cofactors: [4Fe-4S] cluster
  Location: Plastid, chloroplast stroma
Step 6 of 6: 4-hydroxy-3-methylbut-2-enyl diphosphate reductase, chloroplastic, gene ISPH (At4g34350), UniProt Q94B35, EC 1.17.7.4
  isopentenyl diphosphate + 2 oxidized [2Fe-2S]-[ferredoxin] + H2O = (2E)-4-hydroxy-3-methylbut-2-enyl diphosphate + 2 reduced [2Fe-2S]-[ferredoxin] + 2 H(+) [RHEA:24488] PMID:15863698
  dimethylallyl diphosphate + 2 oxidized [2Fe-2S]-[ferredoxin] + H2O = (2E)-4-hydroxy-3-methylbut-2-enyl diphosphate + 2 reduced [2Fe-2S]-[ferredoxin] + 2 H(+) [RHEA:24825] PMID:15863698
  Cofactors: [4Fe-4S] cluster
  Location: Plastid, chloroplast stroma
  Function: Enzyme of the plastid non-mevalonate pathway for isoprenoid biosynthesis that converts 1-hydroxy-2-methyl-2-(E)-butenyl 4-diphosphate into isopentenyl diphosphate (IPP) and dimethylallyl diphosphate (DMAPP). Is essential for chloroplast development.
  Evidence for the pathway: curator inference (PMID:15863698)

Pathway: isopentenyl diphosphate biosynthesis via DXP pathway (isoprenoid biosynthesis) in Arabidopsis thaliana (Mouse-ear cress).
